tRNA Charging in an unnamed organism
Subsystem of  (BioModels MODEL2408040001), a genome-scale metabolic model of an unnamed organism. It holds 20 reactions and 25 genes.

reaction | equation | compartment | EC | gene rule | PMID
Alanyl-tRNA synthetase | L-Alanine + ATP + tRNA(Ala) → AMP + Diphosphate + L-Alanyl-tRNA(Ala) | cytoplasm | 6.1.1.7 | SCO1501 | -
Arginyl-tRNA synthetase | ATP + L-Arginine + tRNA(Arg) → AMP + Diphosphate + L-Arginyl-tRNA(Arg) | cytoplasm | 6.1.1.19 | SCO3304 or SCO5352 | -
Asparaginyl-tRNA synthetase | L-Asparagine + ATP + tRNA(Asn) → AMP + Diphosphate + L-Asparaginyl-tRNA(Asn) | cytoplasm | 6.1.1.22 | - | -
Aspartyl-tRNA synthetase | L-Aspartate + ATP + tRNA(Asp) → AMP + Diphosphate + L-Aspartyl-tRNA(Asp) | cytoplasm | 6.1.1.12 | SCO3795 | -
Cysteinyl-tRNA synthetase | ATP + L-Cysteine + tRNA(Cys) → AMP + Diphosphate + L-Cysteinyl-tRNA(Cys) | cytoplasm | 6.1.1.16 | SCO4235 | -
Glutaminyl-tRNA synthetase | ATP + L-Glutamine + tRNA(Gln) → AMP + Diphosphate + L-Glutaminyl-tRNA(Gln) | cytoplasm | 6.1.1.18 | - | -
Glycyl-tRNA synthetase | ATP + Glycine + tRNA(Gly) → AMP + Diphosphate + Glycyl-tRNA(Gly) | cytoplasm | 6.1.1.14 | SCO2504 | -
Histidyl-tRNA synthetase | ATP + L-Histidine + tRNA(His) → AMP + Diphosphate + L-Histidyl-tRNA(His) | cytoplasm | 6.1.1.21 | SCO1508 | -
Isoleucyl-tRNA synthetase | ATP + L-Isoleucine + tRNA(Ile) → AMP + Diphosphate + L-Isoleucyl-tRNA(Ile) | cytoplasm | 6.1.1.5 | SCO2076 | -
Leucyl-tRNA synthetase | ATP + L-Leucine + tRNA(Leu) → AMP + Diphosphate + L-Leucyl-tRNA(Leu) | cytoplasm | 6.1.1.4 | SCO2571 | -
Lysyl-tRNA synthetase | ATP + L-Lysine + tRNA(Lys) → AMP + Diphosphate + L-Lysine-tRNA (Lys) | cytoplasm | 6.1.1.6 | SCO3303 or SCO3397 or SCO6384 | -
Methionyl-tRNA synthetase | ATP + L-Methionine + tRNA(Met) → AMP + Diphosphate + L-Methionyl-tRNA (Met) | cytoplasm | 6.1.1.10 | SCO3792 or SCO6436 | -
Methionyl-tRNA formyltransferase | 10-Formyltetrahydrofolate + L-Methionyl-tRNA (Met) → H+ + 5,6,7,8-Tetrahydrofolate + N-Formylmethionyl-tRNA | cytoplasm | 2.1.2.9 | SCO1473 | -
Phenylalanyl-tRNA synthetase | ATP + L-Phenylalanine + tRNA(Phe) → AMP + Diphosphate + L-Phenylalanyl-tRNA(Phe) | cytoplasm | 6.1.1.20 | SCO1594 and SCO1595 | -
Prolyl-tRNA synthetase | ATP + L-Proline + tRNA(Pro) → AMP + Diphosphate + L-Prolyl-tRNA(Pro) | cytoplasm | 6.1.1.15 | SCO5699 | -
Seryl-tRNA synthetase | ATP + L-Serine + tRNA(Ser) → AMP + Diphosphate + L-Seryl-tRNA(Ser) | cytoplasm | 6.1.1.11 | SCO3961 | -
Threonyl-tRNA synthetase | ATP + L-Threonine + tRNA(Thr) → AMP + Diphosphate + L-Threonyl-tRNA(Thr) | cytoplasm | 6.1.1.3 | SCO1531 or SCO3778 | -
Tryptophanyl-tRNA synthetase | ATP + L-Tryptophan + tRNA(Trp) → AMP + Diphosphate + L-Tryptophanyl-tRNA(Trp) | cytoplasm | 6.1.1.2 | SCO3334 or SCO4839 | -
tyrosyl-tRNA synthetase | ATP + L-Tyrosine + tRNA(Tyr) → AMP + Diphosphate + L-Tyrosyl-tRNA(Tyr) | cytoplasm | 6.1.1.1 | SCO1818 | -
Valyl-tRNA synthetase | ATP + L-Valine + tRNA(Val) → AMP + Diphosphate + L-Valyl-tRNA(Val) | cytoplasm | 6.1.1.9 | SCO2615 | -